oleanolate biosynthesis

Organisms with evidence: Vitis vinifera, Gentiana straminea
Source: PlantCyc 17.0

Reactions in order:
1. (3S)-2,3-epoxy-2,3-dihydrosqualene => β-amyrin (EC 5.4.99.39; RXN-7570)
   enzyme: beta-amyrin synthase [Arabidopsis thaliana], encoded by AT1G78950, AT1G78955
   enzyme: β-amyrin synthase [Kalanchoe daigremontiana], encoded by TAS; evidence: PMID 20610397. Note: TAS (taraxerol synthase) is a member of a multigene family of oxidosqualene cyclases in Kalanchoe daigremontiana. When expressed in yeast, its primary product is taraxerol (60%), but it also produces significant levels of β-amyrin (40%), and. This enzyme is likely to be active in producing the triterpenes found in the waxy cuticle of Kalanchoe daigremontiana leaves. Notably TAS transcripts are expressed at high levels in the abaxial and adaxial epidermal cells of the leaves, but are undetectable in the inner tissue of the leaves.
   enzyme: β-amyrin synthase [Gentiana straminea], encoded by AS1; evidence: PMID 19420748. Note: A full length β-amyrin synthase cDNA was isolated from Gentiana straminea, heterologously expressed in E. coli and yeast and shown to catalyze the cyclization of 2,3-oxidosqualene and forming β-amyrin. The expression pattern of β-amyrin synthase (GsAS1) was tissue-specific and showed a high expression in the leaves, exceeding the expression in roots about 4.5 and in the stem about 3 times. The close relationship of GsAS1 with the oleanolate (oleanolic acid) biosynthesis was demonstrated through direct correlation with the increased accumulation of oleanolate when GsAS1 was up-regulated after induction with methyljasmonate.
   enzyme: triterpene synthase [Kandelia candel], encoded by KcMS; evidence: PMID 17078982. Note: A cDNA clone was isolated from the roots of K. candel. The cDNA was expressed in a lanosterol synthase deficient yeast. The deduced amino acid sequence showed 79% homology to a lupeol synthase from Ricinus communis suggesting it to be a lupeol synthase of K. candel. GC-MS analysis showed that the transformant accumulated a mixture of lupeol, β-amyrin and α-amyrin in a 2:1:1 ratio, indicating that KcMS encodes a multifunctional tripterpene synthase
   enzyme: β-amyrin synthase [Kalanchoe daigremontiana], encoded by FRS; evidence: PMID 20610397. Note: FRS (friedelin synthase) is a member of a multigene family of oxidosqualene cyclases in Kalanchoe daigremontiana. When expressed in yeast, its primary product is friedelin (72%), but it also produces appreciable levels of β-amyrin (18%), and taraxerol (10%). The friedelin synthase activity of this enzyme is of interest in part because friedelin is the pentacyclic triterpenoid whose formation involves the maximum possible number of rearrangement steps (up to ten). This enzyme is likely to be active in producing the triterpenes found in the waxy cuticle of Kalanchoe daigremontiana leaves. Notably FRS transcripts are expressed at high levels in the abaxial and adaxial epidermal cells of the leaves, but are undetectable in the inner tissue of the leaves.
   enzyme: β-amyrin synthase [Kalanchoe daigremontiana], encoded by GLS; evidence: PMID 20610397. Note: GLS (glutinol synthase) is a member of a multigene family of oxidosqualene cyclases in Kalanchoe daigremontiana. When expressed in yeast, its primary product is glutinol (67%), but it also produces appreciable levels of friedelin (14%), β-amyrin (11%), and taraxerol (8 %). This enzyme is likely to be active in producing the triterpenes found in the waxy cuticle of Kalanchoe daigremontiana leaves. Notably GLS transcripts are expressed at high levels in the abaxial and adaxial epidermal cells of the leaves, but are undetectable in the inner tissue of the leaves.
   enzyme: lupeol synthase [Arabidopsis thaliana], encoded by AT1G78500; evidence: PMID 17263431, 11247608
   enzyme: triterpene synthase [Rhizophora stylosa], encoded by RsM1; evidence: PMID 17803686. Note: A cDNA clone was isolated from Rhizophora stylosa and the cDNA was a oxidosqualene synthase, named RsM1, the cDNA was expressed in yeast and shown to catalyze the formation of three products; germanicol, β-amyrin and lupeol in the ratio of 62:33:4, indicating that this enzyme is a multifunctional triperpene synthase. Phyllogenetic analysis reveal that BgAS and RsM1 have high himology of 78-93% with high similarities to β-amyrin synthases.
   enzyme: triterpene synthase [Rhizophora stylosa], encoded by RsM2; evidence: PMID 17803686. Note: A cDNA clone was isolated from Rhizophora stylosa and the cDNA was a oxidosqualene synthase, named RsM2, the cDNA was expressed in yeast and shown to catalyze the formation of three products; taraxerol, β-amyrin and lupeol in the ratio of 70:17:13, indicating that this enzyme is a multifunctional triperpene synthase. Phyllogenetic analysis reveal that RsM2 was shown to have evolved from lupeol syntahse to β-amyrin synthase.
   enzyme: β-amyrin synthase [Avena strigosa], encoded by AvbAS1; evidence: PMID 11606766. Note: A cDNA clone was isolated from 3 day old seedling roots of wild type diploid oat Avena strigosa accession S75. The cDNA was recombinantly expresed in yeast and shown to express an enzyme that catalyzed the formation of β-amyrin. The gene called AvbAS1 expressed in the roots tips of Avena
   enzyme: β-amyrin synthase [Glycyrrhiza glabra], encoded by bAS1
   enzyme: β-amyrin synthase [Panax ginseng], encoded by OSCPNY1; evidence: PMID 9746369. Note: A cDNA was isolated from Panax ginseng cultured cells. The cDNA was recombinantly expressed in yeast and the molecular weight was determined at 88. kDa. The protein was shown to catalyze the conversion of 2,3-epoxysqualene to β-amyrin
   enzyme: β-amyrin synthase [Arabidopsis thaliana], encoded by LUP1 (AT1G78970); evidence: PMID 10930257. Note: In Arabidopsis thaliana, the gene LUP1 was heterogously expressed in a Saccharomyces cerevisiae yeast mutant unable to cyclize oxidosqualene and therefore lacking background activity [PMID 9883589, 10930257]. This enzyme was shown to allow the formation of a variety of triterpene compounds including lupeol (39%), lupan-3β,20-diol (39%), β-amyrin (8%), germanicol (7%), taraxasterol (4%) and Ψ-taraxasterol (3%).
   enzyme: β-amyrin synthase [Catharanthus roseus], encoded by AS; evidence: PMID 22837051, 18326827, 22652241. Note: Using a EST library generated from a Catharanthus roseus leaf epidermome the cDNA encoding for a putative mixed α/β-amyrin synthase (AS) was identified, recombinant expressed in yeast and functionally characterized. It could be demonstrated in vitro and in vivo experiments where AS was co-expressed with the corresponding 28-monoxygenase in yeast that AS catalyzed the formation of both α-amyrin and β-amyrin from (3S)-2,3-epoxy-2,3-dihydrosqualene in a ratio of 2.5 : 1. This mixed AS allows to operate in two triterpenoid pathways, i.e. ursolate biosynthesis and oleanolate biosynthesis which final products (ursolate, oleanolate) have been shown to accumulate in the epidermis of leaves of Catharanthus. The expression of the AS was highest in leaves and lower in stem and flowers but was not expressed in roots [PMID 22837051, 22652241]. The AS was identified, expressed in yeast and functionally characterized by another group which corroborated the major findings above but designated AS as a more α-amyrin synthase because the ratio they found in their experiments between α-amyrin and β-amyrin was 5 : 1.
   enzyme: β-amyrin synthase [Arabidopsis thaliana], encoded by LUP2 (AT1G78960); evidence: PMID 11247608, 9883589. Note: The cDNA encoding the protein (AtLUP2) that catalyzes the formation of pentacyclic triterpenoids such as α- and β-amyrin and lupeol has been isolated from Arabidopsis thaliana. The protein was recombinant expressed in yeast and its molecular function classified as a β-amyrin synthase. The recombinant protein formed 85% α- and β-amyrin with β-amyrin being the predominant product and 15% lupeol. It has been concluded that AtLUP2 is more involved in the formation of β-amyrin than in other triterpenoids such as lupeol which biosynthesis (lupeol biosynthesis) is catalyzed by AtLUP1.
   enzyme: β-amyrin synthase [Medicago truncatula], encoded by bas1
   enzyme: β-amyrin synthase [Solanum lycopersicum], encoded by TTS2; evidence: PMID 21059824. Note: Tomatoes accumulate δ-amyrin in their fruit cuticular wax. TTS2 is a member of the oxidosqualene cyclase family of enzymes that produces this triterpene as well as several other triterpenes in smaller amounts. When expressed in yeast, it produces 48% δ-amyrin, 13% β-amyrin, 18% α-amyrin, and 3% to 7% each of multiflorenol, taraxasterol, and Ψ-taraxasterol, plus one unidentified triterpene alcohol isomer. Overexpression of TTS2 in tomato similarly supports its role in δ-, β-, and α-amyrin biosynthesis. TTS2 transcripts are expressed in the epidermis of the tomato fruit consistent with its proposed in vivo function.
   enzyme: β-amyrin synthase [Bruguiera gymnorhiza], encoded by BgbAS; evidence: PMID 17803686. Note: A cDNA clone was isolated from Bruguiera gymnorhiza and the cDNA was expressed in yeast. The cDNA encoded an enzyme that showed high homology to known triterpene synthase, the gene was named BgBAS hsowd 93% homology to β-AS of E.tirucalli. This enzyme catalyzed the formation of β-amyrin.
   enzyme: β-amyrin synthase [Solanum lycopersicum], encoded by TTS1; evidence: PMID 21059824. Note: Tomatoes accumulate several triterpenes in their fruit cuticular wax, including β-amyrin. This compound is the only product of oxidosqualene cyclization detetected when the monofunctional triterpene synthase TTS1 is expressed in yeast. Overexpression of this enzyme in tomato also leads to elevated levels of β-amyrin production. TTS1 transcripts are expressed in the epidermis of the tomato fruit consistent with its proposed in vivo function. Although TTS1 may play an important role in depositing β-amyrin into the cuticular wax of tomatoes, this compound can also be synthesized by TTS2 a multifunctional member of the oxidosqualene cyclase family that produces higher levels of δ-amyrin than β-amyrin when overexpressed in yeast and tomato.
2. β-amyrin + a reduced [NADPH-hemoprotein reductase] + dioxygen => erythrodiol + an oxidized [NADPH-hemoprotein reductase] + H2O (RXN-13503)
   enzyme: β-amyrin 28-monooxygenase [Medicago truncatula], encoded by CYP716A12; evidence: PMID 22039103. Note: A cytochrome P450-dependent oxidase (CYP716A12) has been identified through gene coexpression analysis in Medicago truncatula with β-amyrin synthase as expressed reference protein. CYP716A12 was tested in in vivo and in vitro experiments with α-amyrin as substrate and found to be a multifunctional enzyme that functions as α-amyrin 28-oxidase. When expressed in insect cells the recombinant microsomes carrying CYP716A12 converted α-amyrin into ursolate, lupeol into betulinate and β-amyrin into oleanolate in vitro. The in vivo coexpression of CYP716A12 in engineered yeast cells together with β-amyrin synthase and CPR (Cyt P450 reductase, a redox partner of CYP) yielded two more intermediates, uvaol and with high probability ursolic aldehyde. Hence, α-amyrin 28-oxidase catalyzed three sequential oxidative steps carrying out enzyme activities as α-amyrin 28-monooxygenase converting α-amyrin to uvaol, uvaol dehydrogenase catalyzing the formation of ursolic aldehyde from uvaol and ursolic aldehyde 28-monooxygenase which finally transforms ursolic aldehyde to ursolate. Furthermore, the in vivo coexpression of CYP716A12 in engineered yeast cells together with β-amyrin synthase and CPR (Cyt P450 reductase, a redox partner of CYP) yielded two more intermediates, betulin and with high probability betulinic aldehyde. Hence, lupeol 28-oxidase catalyzed three sequential oxidative steps carrying out enzyme activities as lupeol 28-monooxygenase converting lupeol to betulin, betulin dehydrogenase catalyzing the formation of betulinic aldehyde from betulin and betulinc aldehyde 28-monooxygenase which finally transforms betulinic aldehyde to betulinate. And finally, the in vivo coexpression of CYP716A12 in engineered yeast cells together with β-amyrin synthase and CPR (Cyt P450 reductase, a redox partner of CYP) yielded two more intermediates, erythrodiol and with high probability oleanolic aldehyde. Hence, β-amyrin 28-oxidase catalyzed three sequential oxidative steps carrying out enzyme activities as β-amyrin 28-monooxygenase converting β-amyrin to erythrodiol, erythrodiol dehydrogenase catalyzing the formation of oleanolic aldehyde from erythrodiol and oleanolic aldehyde 28-monooxygenase which finally transforms oleanolic aldehyde to oleanolate.
   enzyme: β-amyrin 28-monooxygenase [Vitis vinifera], encoded by CYP716A15; evidence: PMID 22039103. Note: A cytochrome P450-dependent oxidase (CYP716A15) has been identified through gene coexpression analysis in Medicago truncatula with β-amyrin synthase as expressed reference protein. Two homologs of the Medicago truncatula CYP716A12, i.e. CYP716A15 and CYP716A17 (75.3 and 75.1% amino acid identities, respectively), have been obtained from the cytochrome P450's listed for Vitis vinifera and tested for β-amyrin 28-oxidase activity. CYP716A15 was tested in in vivo and in vitro experiments with β-amyrin as substrate and found to be a multifunctional enzyme that functions as β-amyrin 28-oxidase. When expressed in insect cells the recombinant microsomes carrying CYP716A15 converted β-amyrin into oleanolate in vitro. The in vivo coexpression of CYP716A12 in engineered yeast cells together with β-amyrin synthase and CPR (Cyt P450 reductase, a redox partner of CYP) yielded two more intermediates, erythrodiol and with high probability oleanolic aldehyde. Hence, β-amyrin 28-oxidase catalyzed three sequential oxidative steps carrying out enzyme activities as β-amyrin 28-monooxygenase converting β-amyrin to erythrodiol, erythrodiol dehydrogenase catalyzing the formation of oleanolic aldehyde from erythrodiol and oleanolic aldehyde 28-monooxygenase which finally transforms oleanolic aldehyde to oleanolate. CYP716A15 was highly expressed in stem and fruit skin, especially at the young and intermediate stages.
   enzyme: β-amyrin 28-monooxygenase [Vitis vinifera], encoded by CYP716A17; evidence: PMID 22039103. Note: A cytochrome P450-dependent oxidase (CYP716A17) has been identified through gene coexpression analysis in Medicago truncatula with β-amyrin synthase as expressed reference protein. Two homologs of the Medicago truncatula CYP716A12, i.e. CYP716A15 and CYP716A17 (75.3 and 75.1% amino acid identities, respectively), have been obtained from the cytochrome P450's listed for Vitis vinifera and tested for β-amyrin 28-oxidase activity. CYP716A17 was tested in in vivo and in vitro experiments with β-amyrin as substrate and found to be a multifunctional enzyme that functions as β-amyrin 28-oxidase. When expressed in insect cells the recombinant microsomes carrying CYP716A17 converted β-amyrin into oleanolate in vitro. Hence, β-amyrin 28-oxidase catalyzed three sequential oxidative steps carrying out enzyme activities as β-amyrin 28-monooxygenase converting β-amyrin to erythrodiol, erythrodiol dehydrogenase catalyzing the formation of oleanolic aldehyde from erythrodiol and oleanolic aldehyde 28-monooxygenase which finally transforms oleanolic aldehyde to oleanolate. CYP716A17 was highly expressed in stem and fruit skin, especially at the young and intermediate stages.
3. erythrodiol + a reduced [NADPH-hemoprotein reductase] + dioxygen => oleanolic aldehyde + an oxidized [NADPH-hemoprotein reductase] + H2O (RXN-13504)
   enzyme: erythrodiol dehydrogenase [Medicago truncatula], encoded by CYP716A12; evidence: PMID 22039103. Note: A cytochrome P450-dependent oxidase (CYP716A12) has been identified through gene coexpression analysis in Medicago truncatula with β-amyrin synthase as expressed reference protein. CYP716A12 was tested in in vivo and in vitro experiments with α-amyrin as substrate and found to be a multifunctional enzyme that functions as α-amyrin 28-oxidase. When expressed in insect cells the recombinant microsomes carrying CYP716A12 converted α-amyrin into ursolate, lupeol into betulinate and β-amyrin into oleanolate in vitro. The in vivo coexpression of CYP716A12 in engineered yeast cells together with β-amyrin synthase and CPR (Cyt P450 reductase, a redox partner of CYP) yielded two more intermediates, uvaol and with high probability ursolic aldehyde. Hence, α-amyrin 28-oxidase catalyzed three sequential oxidative steps carrying out enzyme activities as α-amyrin 28-monooxygenase converting α-amyrin to uvaol, uvaol dehydrogenase catalyzing the formation of ursolic aldehyde from uvaol and ursolic aldehyde 28-monooxygenase which finally transforms ursolic aldehyde to ursolate. Furthermore, the in vivo coexpression of CYP716A12 in engineered yeast cells together with β-amyrin synthase and CPR (Cyt P450 reductase, a redox partner of CYP) yielded two more intermediates, betulin and with high probability betulinic aldehyde. Hence, lupeol 28-oxidase catalyzed three sequential oxidative steps carrying out enzyme activities as lupeol 28-monooxygenase converting lupeol to betulin, betulin dehydrogenase catalyzing the formation of betulinic aldehyde from betulin and betulinc aldehyde 28-monooxygenase which finally transforms betulinic aldehyde to betulinate. And finally, the in vivo coexpression of CYP716A12 in engineered yeast cells together with β-amyrin synthase and CPR (Cyt P450 reductase, a redox partner of CYP) yielded two more intermediates, erythrodiol and with high probability oleanolic aldehyde. Hence, β-amyrin 28-oxidase catalyzed three sequential oxidative steps carrying out enzyme activities as β-amyrin 28-monooxygenase converting β-amyrin to erythrodiol, erythrodiol dehydrogenase catalyzing the formation of oleanolic aldehyde from erythrodiol and oleanolic aldehyde 28-monooxygenase which finally transforms oleanolic aldehyde to oleanolate.
   enzyme: erythrodiol dehydrogenase [Vitis vinifera], encoded by CYP716A15; evidence: PMID 22039103. Note: A cytochrome P450-dependent oxidase (CYP716A15) has been identified through gene coexpression analysis in Medicago truncatula with β-amyrin synthase as expressed reference protein. Two homologs of the Medicago truncatula CYP716A12, i.e. CYP716A15 and CYP716A17 (75.3 and 75.1% amino acid identities, respectively), have been obtained from the cytochrome P450's listed for Vitis vinifera and tested for β-amyrin 28-oxidase activity. CYP716A15 was tested in in vivo and in vitro experiments with β-amyrin as substrate and found to be a multifunctional enzyme that functions as β-amyrin 28-oxidase. When expressed in insect cells the recombinant microsomes carrying CYP716A15 converted β-amyrin into oleanolate in vitro. The in vivo coexpression of CYP716A12 in engineered yeast cells together with β-amyrin synthase and CPR (Cyt P450 reductase, a redox partner of CYP) yielded two more intermediates, erythrodiol and with high probability oleanolic aldehyde. Hence, β-amyrin 28-oxidase catalyzed three sequential oxidative steps carrying out enzyme activities as β-amyrin 28-monooxygenase converting β-amyrin to erythrodiol, erythrodiol dehydrogenase catalyzing the formation of oleanolic aldehyde from erythrodiol and oleanolic aldehyde 28-monooxygenase which finally transforms oleanolic aldehyde to oleanolate. CYP716A15 was highly expressed in stem and fruit skin, especially at the young and intermediate stages.
   enzyme: erythrodiol dehydrogenase [Vitis vinifera], encoded by CYP716A17; evidence: PMID 22039103. Note: A cytochrome P450-dependent oxidase (CYP716A17) has been identified through gene coexpression analysis in Medicago truncatula with β-amyrin synthase as expressed reference protein. Two homologs of the Medicago truncatula CYP716A12, i.e. CYP716A15 and CYP716A17 (75.3 and 75.1% amino acid identities, respectively), have been obtained from the cytochrome P450's listed for Vitis vinifera and tested for β-amyrin 28-oxidase activity. CYP716A17 was tested in in vivo and in vitro experiments with β-amyrin as substrate and found to be a multifunctional enzyme that functions as β-amyrin 28-oxidase. When expressed in insect cells the recombinant microsomes carrying CYP716A17 converted β-amyrin into oleanolate in vitro. Hence, β-amyrin 28-oxidase catalyzed three sequential oxidative steps carrying out enzyme activities as β-amyrin 28-monooxygenase converting β-amyrin to erythrodiol, erythrodiol dehydrogenase catalyzing the formation of oleanolic aldehyde from erythrodiol and oleanolic aldehyde 28-monooxygenase which finally transforms oleanolic aldehyde to oleanolate. CYP716A17 was highly expressed in stem and fruit skin, especially at the young and intermediate stages.
4. oleanolic aldehyde + a reduced [NADPH-hemoprotein reductase] + dioxygen => oleanolate + an oxidized [NADPH-hemoprotein reductase] + H2O + H+ (RXN-13505)
   enzyme: oleanolic aldehyde 28-monooxygenase [Medicago truncatula], encoded by CYP716A12; evidence: PMID 22039103. Note: A cytochrome P450-dependent oxidase (CYP716A12) has been identified through gene coexpression analysis in Medicago truncatula with β-amyrin synthase as expressed reference protein. CYP716A12 was tested in in vivo and in vitro experiments with α-amyrin as substrate and found to be a multifunctional enzyme that functions as α-amyrin 28-oxidase. When expressed in insect cells the recombinant microsomes carrying CYP716A12 converted α-amyrin into ursolate, lupeol into betulinate and β-amyrin into oleanolate in vitro. The in vivo coexpression of CYP716A12 in engineered yeast cells together with β-amyrin synthase and CPR (Cyt P450 reductase, a redox partner of CYP) yielded two more intermediates, uvaol and with high probability ursolic aldehyde. Hence, α-amyrin 28-oxidase catalyzed three sequential oxidative steps carrying out enzyme activities as α-amyrin 28-monooxygenase converting α-amyrin to uvaol, uvaol dehydrogenase catalyzing the formation of ursolic aldehyde from uvaol and ursolic aldehyde 28-monooxygenase which finally transforms ursolic aldehyde to ursolate. Furthermore, the in vivo coexpression of CYP716A12 in engineered yeast cells together with β-amyrin synthase and CPR (Cyt P450 reductase, a redox partner of CYP) yielded two more intermediates, betulin and with high probability betulinic aldehyde. Hence, lupeol 28-oxidase catalyzed three sequential oxidative steps carrying out enzyme activities as lupeol 28-monooxygenase converting lupeol to betulin, betulin dehydrogenase catalyzing the formation of betulinic aldehyde from betulin and betulinc aldehyde 28-monooxygenase which finally transforms betulinic aldehyde to betulinate. And finally, the in vivo coexpression of CYP716A12 in engineered yeast cells together with β-amyrin synthase and CPR (Cyt P450 reductase, a redox partner of CYP) yielded two more intermediates, erythrodiol and with high probability oleanolic aldehyde. Hence, β-amyrin 28-oxidase catalyzed three sequential oxidative steps carrying out enzyme activities as β-amyrin 28-monooxygenase converting β-amyrin to erythrodiol, erythrodiol dehydrogenase catalyzing the formation of oleanolic aldehyde from erythrodiol and oleanolic aldehyde 28-monooxygenase which finally transforms oleanolic aldehyde to oleanolate.
   enzyme: oleanolic aldehyde 28-monooxygenase [Vitis vinifera], encoded by CYP716A15; evidence: PMID 22039103. Note: A cytochrome P450-dependent oxidase (CYP716A15) has been identified through gene coexpression analysis in Medicago truncatula with β-amyrin synthase as expressed reference protein. Two homologs of the Medicago truncatula CYP716A12, i.e. CYP716A15 and CYP716A17 (75.3 and 75.1% amino acid identities, respectively), have been obtained from the cytochrome P450's listed for Vitis vinifera and tested for β-amyrin 28-oxidase activity. CYP716A15 was tested in in vivo and in vitro experiments with β-amyrin as substrate and found to be a multifunctional enzyme that functions as β-amyrin 28-oxidase. When expressed in insect cells the recombinant microsomes carrying CYP716A15 converted β-amyrin into oleanolate in vitro. The in vivo coexpression of CYP716A12 in engineered yeast cells together with β-amyrin synthase and CPR (Cyt P450 reductase, a redox partner of CYP) yielded two more intermediates, erythrodiol and with high probability oleanolic aldehyde. Hence, β-amyrin 28-oxidase catalyzed three sequential oxidative steps carrying out enzyme activities as β-amyrin 28-monooxygenase converting β-amyrin to erythrodiol, erythrodiol dehydrogenase catalyzing the formation of oleanolic aldehyde from erythrodiol and oleanolic aldehyde 28-monooxygenase which finally transforms oleanolic aldehyde to oleanolate. CYP716A15 was highly expressed in stem and fruit skin, especially at the young and intermediate stages.
   enzyme: oleanolic aldehyde 28-monooxygenase [Vitis vinifera], encoded by CYP716A17; evidence: PMID 22039103. Note: A cytochrome P450-dependent oxidase (CYP716A17) has been identified through gene coexpression analysis in Medicago truncatula with β-amyrin synthase as expressed reference protein. Two homologs of the Medicago truncatula CYP716A12, i.e. CYP716A15 and CYP716A17 (75.3 and 75.1% amino acid identities, respectively), have been obtained from the cytochrome P450's listed for Vitis vinifera and tested for β-amyrin 28-oxidase activity. CYP716A17 was tested in in vivo and in vitro experiments with β-amyrin as substrate and found to be a multifunctional enzyme that functions as β-amyrin 28-oxidase. When expressed in insect cells the recombinant microsomes carrying CYP716A17 converted β-amyrin into oleanolate in vitro. Hence, β-amyrin 28-oxidase catalyzed three sequential oxidative steps carrying out enzyme activities as β-amyrin 28-monooxygenase converting β-amyrin to erythrodiol, erythrodiol dehydrogenase catalyzing the formation of oleanolic aldehyde from erythrodiol and oleanolic aldehyde 28-monooxygenase which finally transforms oleanolic aldehyde to oleanolate. CYP716A17 was highly expressed in stem and fruit skin, especially at the young and intermediate stages.

Genes (23): AT1G78950, TAS, AS1, KcMS, FRS, GLS, AT1G78955, AT1G78500, RsM1, RsM2, AvbAS1, bAS1, OSCPNY1, LUP1, AS, LUP2, bas1, TTS2, BgbAS, TTS1, CYP716A12, CYP716A15, CYP716A17

Identifier: PWY-7069
Pathway class: Triterpenoid Biosynthesis
Linked pathways: β-amyrin -> soybean saponin I biosynthesis
Expected taxonomic range: Spermatophyta
References: PMID 22678527, 22549898, 22430119, 18835348, 19420748, 22039103, 18779566, 22128119

Summary:
Oleanolate is a natural occuring triterpenoic acid that is widely distributed throughout the plant kingdom. A recent study reported oleanolate being identified in >1,620 species of about 146 plant families which include monocots and gymnosperms. As many other triterpenoids oleanolate (oleanolic acid) has been reported to exhibit a variety of pharmacological effects such as antibacterial and cytotoxic activity [PMID 18835348], arresting the cell cycle and inducing apoptosis in many tumor cell lines [PMID 22678527] [PMID 22549898] and it is also considered as potential anti-Alzheimer's disease therapeutic [PMID 22430119]. The cyclization of 2,3-oxidosqualene to form α-amyrin in this pathway is catalyzed by a oxidosqualene cyclase (β-amyrin synthase). The close relationship of the enzyme with the biosynthesis of oleanolate in Gentiana straminea has been demonstrated through direct correlation with oleanolate accumulation and the tissue-specific level of expression of β-amyrin synthase [PMID 19420748]. A microsomal cytochrome P450-dependent oxidase (CYP716A12) catalyzes a series of oxidation reactions at C-28 of the β-amyrin backbone which results in the formation of oleanolate through the intermediates erythrodiol and probably oleanolic aldehyde. The multifunctional β-amyrin 28-oxidase (CYP716A12) was not only able to carry out the three sequential oxidation steps from β-amyrin towards oleanolate but was also found to catalyze the three-step-oxidation of both lupeol to form betulinate (acting as lupeol 28-oxidase, see betulinate biosynthesis) and α-amyrin to biosynthesize ursolate (acting as α-amyrin 28-oxidase, see ursolate biosynthesis) [PMID 22039103]. Besides the multifunctional Medicago lupeol 28-oxidase another two cytochrome P450-dependent oxidases (CYP716A15 and CYP716A17) have been identified in Vitis vinifera through coexpression analysis and shown to catalyze the same series of oxidations on C-28 of the β-amyrin core structure to form oleanolate [PMID 22039103]. Such multifunctional cytochrome P450's functionalizing substrate backbones with a series of oxidative steps have also been reported in the formation of another triterpenoid, i.e. glycyrrhetinate (see glycyrrhetinate biosynthesis) where β-amyrin 11-oxidase (CYP88D6) and 11-oxo-β-amyrin 30-oxidase (CYP72A154) have been shown to carry out a sequential two (on C-11) and three-step substrate oxidation (on C-30), respectively [PMID 18779566] [PMID 22128119].
